Caption: Impact of uranium exposure on the fundamental energy cycle of Ulothrix sp. Solid arrows indicate direct pathways; dashed arrows indicate indirect pathways
Paper: Integrated morphological, proteomic and metabolomic analyses reveal response mechanisms of microalgae under uranium exposure. Mengwei Han, et al. Front Microbiol. 2025;16(NA). PMC12581144, F10
Pathway figure: Impact of uranium exposure on the fundamental energy cycle of Ulothrix sp
